Organism: Homo sapiens

Complexes listed under this subunit:
- [this subunit] x2 [PDB; PDB:5om6, PDB:6hgi, PDB:6hgd, PDB:1as4, PDB:6ftp, PDB:5om2, PDB:6hge, PDB:6hgl]

Subunit: SERPINA3